MNXR108212: 5-O-methyl-myo-inositol:NAD+ oxidoreductase

Reaction: NADH + H(+) + 2D-5-O-methyl-2,3,5/4,6-pentahydroxycyclohexanone = 1D-5-O-methyl-myo-inositol + NAD(+)
Mass and charge balanced.
Compounds:
- NADH (MNXM10; chebi:57945), C21H27N7O14P2, charge -2, SMILES NC(=O)C1=CN([C@@H]2O[C@H](COP(=O)([O-])OP(=O)([O-])OC[C@H]3O[C@@H](N4C=NC5=C4N=CN=C5N)[C@H](O)[C@@H]3O)[C@@H](O)[C@H]2O)C=CC1
- H(+) (MNXM1; mnx:PROTON), H, charge 1, SMILES [H+]
- 2D-5-O-methyl-2,3,5/4,6-pentahydroxycyclohexanone (MNXM2075; chebi:16058), C7H12O6, charge 0, SMILES CO[C@H]1[C@H](O)[C@@H](O)[C@@H](O)C(=O)[C@@H]1O
- 1D-5-O-methyl-myo-inositol (MNXM3145; chebi:15975), C7H14O6, charge 0, SMILES CO[C@H]1[C@H](O)[C@@H](O)[C@@H](O)[C@@H](O)[C@@H]1O
- NAD(+) (MNXM8; chebi:57540), C21H26N7O14P2, charge -1, SMILES NC(=O)C1=CC=C[N+]([C@@H]2O[C@H](COP(=O)([O-])OP(=O)([O-])OC[C@H]3O[C@@H](N4C=NC5=C4N=CN=C5N)[C@H](O)[C@@H]3O)[C@@H](O)[C@H]2O)=C1
EC numbers: 1.1.1.143 (sequoyitol dehydrogenase)

The same reaction in each source database:
- KEGG R03497 (5-O-methyl-myo-inositol:NAD+ oxidoreductase): 5-O-Methyl-myo-inositol + NAD+ <=> 2D-5-O-Methyl-2,3,5/4,6-pentahydroxycyclohexanone + NADH + H+
- MetaCyc SEQUOYITOL-DEHYDROGENASE-RXN: H+ + 2D-5-O-methyl-2,3,5/4,6-pentahydroxycyclohexanone + NADH <=> sequoyitol + NAD+
- Rhea 11300: 1D-5-O-methyl-myo-inositol + NAD(+) = 2D-5-O-methyl-2,3,5/4,6-pentahydroxycyclohexanone + NADH + H(+)
- ModelSEED rxn02500 (5-O-Methyl-myo-inositol:NAD+ oxidoreductase; 5-O-methyl-myo-inositol:NAD+ oxidoreductase; D-pinitol dehydrogenase; R03497; sequoyitol dehydrogenase): NAD + Sequoyitol = NADH + H+ + D-5-O-Methyl-2,3,5/4,6-pentahydroxycyclohexanone
